tnnc1b (ZFIN:ZDB-GENE-040625-62)
GO-CAM causal activity model. Organism: Danio rerio.

Annotated activities:
- tnnc1b acts causally upstream of or within cardiac muscle contraction [mutant phenotype: PMID 20925115]